CACTIN-AS1 (Homo sapiens): relations recorded in Comparative Toxicogenomics Database

CACTIN-AS1 is affected by sodium arsenite [PMID 34032870].